A lipid-related gene of Arabidopsis thaliana (LIPID MAPS Proteome Database).

Disruption Phenotype: Unfertilized ovules, but normal pollen tube attraction. {ECO:0000269 PubMed:15634699}.
Function: Oxysterol-binding protein that may be involved in the transport of sterols between the ER and the Golgi. Binds beta- sitosterol. Required for ovule fertilization. {ECO:0000269 PubMed:15634699, ECO:0000269 PubMed:19207211}.
Similarity: Belongs to the OSBP family. {ECO:0000305}.
Subcellular Location: Endoplasmic reticulum {ECO:0000269 PubMed:19207211}. Golgi apparatus {ECO:0000269 PubMed:19207211}. Note=Interaction with PVA12 is necessary for targeting to the ER. Located in the Golgi in the absence of interaction with PVA12.
Subunit: Interacts with PVA12. {ECO:0000269 PubMed:19207211}.
Tissue Specificity: Expressed in roots, leaves, stems, flowers and pollen. {ECO:0000269 PubMed:16897474}.
GO function: sterol binding (IDA)
GO process: double fertilization forming a zygote and endosperm (IMP); lipid transport (IEA); single fertilization (IEA)
GO component: endoplasmic reticulum (IDA); Golgi apparatus (IEA)
Domains: Oxysterol-binding protein; Oxysterol-binding protein, conserved site

Together, these records describe UNE18, oxysterol-binding protein-related protein 3A (Arabidopsis thaliana).